Canonical WNT/Beta-catenin pathway and PPARG have an antagonistic relationship in ASD
Autism spectrum disorder and the role of nuclear hormone receptors: insights and therapeutic implications. Shivakanth Chintalapally, et al. Front Neurosci. 2025;19(NA). PMC12611937, F4

The canonical WNT/β-catenin pathway and PPARγ have an antagonistic relationship in ASD. By preventing the release of inflammatory factors and cytokines. Thiazolidinediones act as PPARγ agonists which can directly prevent neuroinflammation. PPARγ agonists directly activate DKK1 to block the WNT pathway. When PPARγ agonists are administered, the WNT pathway is downregulated due to the antagonistic relationship between PPARγ and the canonical WNT/β-catenin pathway

Possible Homo sapiens genes, matched automatically to the figure's text: PTEN, APC, CTNNB1
